CAST: pathway-derived functional interactions
Reactome functional interaction network. Organism: Homo sapiens.

CAST inhibits (-) [inhibition, same complex, same reaction, shared input] CAPN2, CAPNS1, CAPNS2.
CAST inhibits (-) [inhibition] CDK5R1, ITGB1, JAK2, MLC1.
CAST inhibits (-) and is acted on by [activation, inhibition, same complex, same reaction, shared input] CAPN1.
CAST inhibits (-) and is acted on by [activation, inhibition] HEL-S-105.
CAST is functionally linked, without direction, to [same reaction] CDK4, PRKAR1A, PRKAR2A, PRKAR2B.